Pathway figure: Molecular pathway signaling of angiogenesis-induced epithelial-mesenchymal transition in hepatocellular carcinoma
Paper: Epithelial Mesenchymal and Endothelial Mesenchymal Transitions in Hepatocellular Carcinoma: A Review. Simona Gurzu, et al. Biomed Res Int. 2019;2019:2962580. PMC6855070, F2
Automatic matches of the figure's words to Homo sapiens gene names (unchecked): TGFB1, NDUFA13, VEGFA, MIR195, HGF
